microRNA: hsa-miR-504-5p
Species: Mus musculus
Database: miRTarBase
Content: experimentally tested microRNA to target interactions; genes are those of the organism named

Weak evidence from HITS-CLIP聽, PMID 24038734 (2):
- Atg9a (autophagy related 9A)
- Plcg2 (phospholipase C, gamma 2)
